Possible Homo sapiens genes, matched automatically to the figure's text: RASA1, GIP, SRC, GNAQ, PTEN, MTOR

Caption: The potential roles of aberrant activations of MAPK and PI3K signaling pathways in pathogenesis of PWS/SWS. Mutations in GNAQ, EphB4, RASA1, Tie2 and other genes, as well as co-expression of EphB1/EfnB2 lead to an activation of MAPK. Mutation in PIK3CA (G1049N) activates AKT/mTOR pathway. Overexpression of VEGF-A and VEGFR2 can activate in MAPK and AKT/mTOR. Altogether, these factors lead to aberrant activations of MAPK and PI3K signaling pathways, thus result in cell proliferation, migration, survival, cytoskeletal arrangement and vasopermeability, eventually causing development of PWS/SWS. Some anti-angiogenesis compounds or antibodies that are under development or have been approved by FDA are listed in the figure for potential treatments of vascular malformations.
Paper: The Pathogenesis of Port Wine Stain and Sturge Weber Syndrome: Complex Interactions between Genetic Alterations and Aberrant MAPK and PI3K Activation. Vi Nguyen, et al. Int J Mol Sci. 2019 May;20(9):2243. PMC6539103, F2
Pathway figure: Potential roles of aberrant activations of MAPK and PI3K signaling pathways in pathogenesis of PWS/SWS
